MNXR137881: glycyl-tRNA:undecaprenyl-diphospho-N-acetylmuramoyl-(N-acetylglucosamine)-L-alanyl-D-isoglutaminyl-L-lysyl-(glycyl)3-D-alanyl-D-alanine glycyltransferase

Reaction: MurNAc-L-Ala-D-isoglutaminyl-L-Lys-(N(6)-tri-Gly)-D-Ala-D-Ala-diphospho-di-trans,octa-cis-undecaprenyl-GlcNAc (MNXM1370452) + 2 Glycyl-tRNA(Gly) (MNXM741183) = MurNAc-L-Ala-D-isoglutaminyl-L-Lys-(N(6)-penta-Gly)-D-Ala-D-Ala-diphospho-di-trans,octa-cis-undecaprenyl-GlcNAc (MNXM1370669) + 2 a tRNAGly (MNXM90340)
Not balanced or not checked.
Compounds:
- MurNAc-L-Ala-D-isoglutaminyl-L-Lys-(N(6)-tri-Gly)-D-Ala-D-Ala-diphospho-di-trans,octa-cis-undecaprenyl-GlcNAc (MNXM1370452; chebi:62235), C100H164N12O28P2, charge -2, SMILES CC(=O)N[C@H]1[C@H](O[C@H]2[C@H](O[C@H](C)C(=O)N[C@@H](C)C(=O)N[C@H](CCC(=O)N[C@@H](CCCCNC(=O)CNC(=O)CNC(=O)C[NH3+])C(=O)N[C@H](C)C(=O)N[C@H](C)C(=O)[O-])C(N)=O)[C@@H](NC(C)=O)[C@@H](OP(=O)([O-])OP(=O)([O-])OC/C=C(/C)CC/C=C(/C)CC/C=C(/C)CC/C=C(/C)CC/C=C(/C)CC/C=C(/C)CC/C=C(/C)CC/C=C(/C)CC/C=C(\C)CC/C=C(\C)CCC=C(C)C)O[C@@H]2CO)O[C@H](CO)[C@@H](O)[C@@H]1O
- Glycyl-tRNA(Gly) (MNXM741183; seedM:cpd12100)
- MurNAc-L-Ala-D-isoglutaminyl-L-Lys-(N(6)-penta-Gly)-D-Ala-D-Ala-diphospho-di-trans,octa-cis-undecaprenyl-GlcNAc (MNXM1370669; chebi:62236), C104H170N14O30P2, charge -2, SMILES CC(=O)N[C@H]1[C@H](O[C@H]2[C@H](O[C@H](C)C(=O)N[C@@H](C)C(=O)N[C@H](CCC(=O)N[C@@H](CCCCNC(=O)CNC(=O)CNC(=O)CNC(=O)CNC(=O)C[NH3+])C(=O)N[C@H](C)C(=O)N[C@H](C)C(=O)[O-])C(N)=O)[C@@H](NC(C)=O)[C@@H](OP(=O)([O-])OP(=O)([O-])OC/C=C(/C)CC/C=C(/C)CC/C=C(/C)CC/C=C(/C)CC/C=C(/C)CC/C=C(/C)CC/C=C(/C)CC/C=C(/C)CC/C=C(\C)CC/C=C(\C)CCC=C(C)C)O[C@@H]2CO)O[C@H](CO)[C@@H](O)[C@@H]1O
- a tRNAGly (MNXM90340; metacycM:GLY-tRNAs), C28H34N11O21P3*, charge -3, SMILES [*]OP(=O)([O-])OC[C@H]1O[C@@H](N2C=CC(N)=NC2=O)[C@H](O)[C@@H]1OP(=O)([O-])OC[C@H]1O[C@@H](N2C=CC(N)=NC2=O)[C@H](O)[C@@H]1OP(=O)([O-])OC[C@H]1O[C@@H](N2C=NC3=C(N)N=CN=C32)[C@H](O)[C@@H]1O
EC numbers: 2.3.2.18 (N-acetylmuramoyl-L-alanyl-D-glutamyl-L-lysyl-(N(6)-triglycine)-D-alanyl-D-alanine-diphosphoundecaprenyl-N-acetylglucosamine:glycine glycyltransferase)

The same reaction in each source database:
- ModelSEED rxn14198 (glycyl-tRNA:undecaprenyl-diphospho-N-acetylmuramoyl-(N-acetylglucosamine)-L-alanyl-D-isoglutaminyl-L-lysyl-(glycyl)3-D-alanyl-D-alanine glycyltransferase; R08778): 2 Glycyl-tRNA(Gly) + Und-PP-MurNAc-(GlcNAc)-L-Ala-D-isoglutaminyl-L-Lys-(Gly)3-D-Ala-D-Ala = 2 H+ + Undecaprenyl-diphospho-N-acetylmuramoyl-(N-acetylglucosamine)-L- alanyl-D-isoglutaminyl-L-lysyl-(glycyl)5-D-alanyl-D-alanine + 2 tRNA(Gly)
